Benzopyrenes
Mus musculus, Comparative Toxicogenomics Database, MeSH D001580

Benzopyrenes results in increased mutagenesis of gene:
- Kras (PMID 10656603)
